Tmed2 (MGI:MGI:1929269)
GO-CAM causal activity model. Organism: Mus musculus.

Annotated activities:
- Tmed2 has frizzled binding; input Fzd2 [physical interaction: PMID 35353806]
- Tmed2 acts causally upstream of or within in utero embryonic development [mutant phenotype: PMID 20178780]
- Tmed2 acts causally upstream of or within intracellular protein localization (occurs in allantois; input Fn1) [mutant phenotype: PMID 30236446]
- Tmed2 acts causally upstream of or within multicellular organism growth [mutant phenotype: PMID 20178780]
- Tmed2 acts causally upstream of or within intracellular protein localization (occurs in allantois; input Vcam1) [mutant phenotype: PMID 30236446]
- Tmed2 acts causally upstream of or within obsolete positive regulation of protein homodimerization activity (input Agr2) [sequence orthology: PMID 30236446]
- Tmed2 acts causally upstream of or within protein secretion (input Agr2) [mutant phenotype: PMID 31040128]
- Tmed2 acts causally upstream of or within inflammatory response (occurs in cellular_component; occurs in intestine) [mutant phenotype: PMID 31040128]
- Tmed2 acts causally upstream of or within negative regulation of smoothened signaling pathway [mutant phenotype: PMID 35353806]
- Tmed2 acts causally upstream of or within negative regulation of smoothened signaling pathway (part of dorsal/ventral neural tube patterning) [mutant phenotype: PMID 35353806]
- Tmed2 acts causally upstream of or within maintenance of protein localization in organelle (occurs in endoplasmic reticulum-Golgi intermediate compartment; input Smo) [mutant phenotype: PMID 35353806]
- Tmed2 acts causally upstream of or within negative regulation of protein localization to plasma membrane (input Smo) [mutant phenotype: PMID 35353806]
- Tmed2 acts causally upstream of or within regulation of SREBP signaling pathway (occurs in liver; input Srebf1; input Srebf2) [mutant phenotype: PMID 28797121]
- Tmed2 acts causally upstream of or within positive regulation of gene expression (input Tmed9) [mutant phenotype: PMID 20178780]
- Tmed2 acts causally upstream of or within positive regulation of gene expression (input Tmed7) [mutant phenotype: PMID 20178780]
- Tmed2 acts causally upstream of or within neural tube closure [mutant phenotype: PMID 20178780]
- Tmed2 acts causally upstream of or within somite rostral/caudal axis specification [mutant phenotype: PMID 20178780]
- Tmed2 acts causally upstream of or within heart looping [mutant phenotype: PMID 20178780]
- Tmed2 acts causally upstream of or within somitogenesis [mutant phenotype: PMID 20178780]
- Tmed2 acts causally upstream of or within branching involved in labyrinthine layer morphogenesis (occurs in allantois) [mutant phenotype: PMID 30236446]
- Tmed2 acts causally upstream of or within chorion development (occurs in chorion ectoderm) [mutant phenotype: PMID 30236446]
- Tmed2 acts causally upstream of or within endoplasmic reticulum membrane organization (occurs in liver) [mutant phenotype: PMID 28797121]
- Tmed2 acts causally upstream of or within embryonic placenta development [mutant phenotype: PMID 20178780]
- Tmed2 acts causally upstream of or within positive regulation of gene expression (input Tmed10) [mutant phenotype: PMID 20178780]
- Tmed2 acts causally upstream of or within post-anal tail morphogenesis [mutant phenotype: PMID 20178780]
- Tmed2 acts causally upstream of or within allantois development (occurs in allantois) [mutant phenotype: PMID 30236446]
- Tmed2 acts causally upstream of or within PERK-mediated unfolded protein response (occurs in liver) [mutant phenotype: PMID 28797121]
- Tmed2 acts causally upstream of or within negative regulation of endoplasmic reticulum stress-induced eIF2 alpha phosphorylation (occurs in liver) [mutant phenotype: PMID 28797121]
- Tmed2 acts causally upstream of or within endoplasmic reticulum organization (occurs in allantois) [mutant phenotype: PMID 30236446]
- Tmed2 has protein binding; input Agr2 [physical interaction: PMID 31040128]
- Tmed2 has smoothened binding; input Smo; occurs in Golgi apparatus [direct assay, physical interaction: PMID 35353806]
Other statements:
- Tmed2 (located in Golgi apparatus) [direct assay: PMID 35353806]
- Tmed2 (located in endoplasmic reticulum membrane (part of chorion ectoderm)) [direct assay: PMID 30236446]
- Tmed2 (located in endoplasmic reticulum-Golgi intermediate compartment (part of allantois)) [direct assay: PMID 30236446]